Glycolate oxidase iron-sulfur subunit (glcF, b4467, UniProt P52074)

Organism: Escherichia coli K-12 MG1655
EC: 1.1.99.14
General function: Involved in iron-sulfur cluster binding
Specific function: Specific function unknown

Pathways
glycolate and glyoxylate degradation (PW000827); Glyoxylate and dicarboxylate metabolism (ec00630)

Reactions
Glycolic acid + an oxidized electron-transfer flavoprotein => Reduced acceptor + Glyoxylic acid
2 Glycolic acid + 2 an oxidized electron-transfer flavoprotein => 2 Reduced acceptor + 2 Glyoxylic acid
Glycolic acid + Menaquinone 8 => Glyoxylic acid + Menaquinol 8

Metabolites
2-Demethylmenaquinol 8; 2-Demethylmenaquinone 8; Glycolate; Glycolic acid; Glyoxylic acid; Hydrogen peroxide; Menaquinol 8; Oxygen; Ubiquinol-8; Ubiquinone-8

Gene Ontology
Function: binding; catalytic activity; electron carrier activity; iron-sulfur cluster binding; metal cluster binding; oxidoreductase activity
Process: metabolic process; oxidation reduction

References
PMID 9278503, PMID 16738553, PMID 8606183, PMID 16397293